# Cabazitaxel acetonate (JAN)
KEGG drug D10452
Also called: Cabazitaxel acetone; Jevtana (TN)

## Properties
  Formula: C45H57NO14. C3H6O
  Exact mass: 893.4198
  Mol weight: 894.01

## Efficacy
  Antineoplastic, Tubulin depolymerization inhibitor

## Diseases
  Prostate cancer

## Pathways of the targets
  Gap junction (hsa04540)

## Metabolism
  Enzyme: CYP3A

## Class
  Metabolizing enzyme substrate
  DG01633  CYP3A/CYP3A4 substrate

## Classification
  Anatomical Therapeutic Chemical (ATC) classification > L ANTINEOPLASTIC AND IMMUNOMODULATING AGENTS > L01 ANTINEOPLASTIC AGENTS > L01C PLANT ALKALOIDS AND OTHER NATURAL PRODUCTS > L01CD Taxanes > L01CD04 Cabazitaxel
  USP drug classification > Antineoplastics > Antineoplastics, Other > Cabazitaxel
  Therapeutic category of drugs in Japan > 4  Agents affecting cellular function > 42  Antineoplastics > 424  Plant extract preparations > 4240  Plant extract preparations
  Drug groups > Metabolizing enzyme substrate > DG01633  CYP3A/CYP3A4 substrate > DG00695  Cabazitaxel
  Target-based classification of drugs > Not elsewhere classified > Cellular process > Cytoskeleton > TUBB
  New drug approvals in the USA [br08319.html] > New molecular entities and new therapeutic biological products
  New drug approvals in Europe [br08329.html] > European public assessment reports (EPAR) authorised medicine
  New drug approvals in Japan [br08318.html] > Drugs with new active ingredients
  New drug approvals in the USA, Europe and Japan [br08328.html] > Approval dates by FDA, EMA and PMDA
  Drug metabolizing enzymes and transporters [br08309.html] > Drug metabolizing enzymes

## Comment
  Taxane derivative
  Therapeutic category: 4240
  ATC code: L01CD04
  Chemical structure group: DG00695
  Product (DG00695): D10452<JP/US>

## Cross-references
  CAS: 1426815-65-7
  PubChem: 172232545
